EC 3.5.1.6: beta-ureidopropionase

Class: Hydrolases (EC 3.-.-.-) > Acting on carbon-nitrogen bonds, other than peptide bonds (EC 3.5.-.-) > In linear amides (EC 3.5.1.-)
Reaction catalysed:
- 3-(carbamoylamino)propanoate + H2O + 2 H(+) = beta-alanine + NH4(+) + CO2
Rhea reactions: 3-(carbamoylamino)propanoate + H2O + 2 H(+) = beta-alanine + NH4(+) + CO2 (RHEA:11184); 3-(carbamoylamino)-2-methylpropanoate + H2O + 2 H(+) = (R)-3-amino-2-methylpropanoate + NH4(+) + CO2 (RHEA:37339)
Comments:
- The animal enzyme also acts on beta-ureidoisobutyrate.
Pathways recorded on its proteins:
- Amino-acid biosynthesis; beta-alanine biosynthesis (7)
- Nucleotide metabolism; pyrimidine nucleotide metabolism (7)

Swiss-Prot proteins (7 in 7 organisms):
- Arabidopsis thaliana (Mouse-ear cress): PYD3 (Q8H183)
- Dictyostelium discoideum (Social amoeba): pyd3 (Q964D8)
- Drosophila melanogaster (Fruit fly): pyd3 (Q9VI04)
- Homo sapiens (Human): UPB1 (Q9UBR1)
- Mus musculus (Mouse): Upb1 (Q8VC97)
- Pongo abelii (Sumatran orangutan) (Pongo pygmaeus abelii): UPB1 (Q5RBM6)
- Rattus norvegicus (Rat): Upb1 (Q03248)
